Alkene Biosynthesis (MetaCyc pathway class)

ModelSEED biochemistry holds 10 reactions in this class.

Broader classes: Olefin Biosynthesis; Carbohydrate Biosynthesis

Pathways whose reactions all fall in this class (4):
- (Z)-9-tricosene biosynthesis (3 reactions)
- cis-alkene biosynthesis (4 reactions)
- terminal olefins biosynthesis I (1 reactions)
- terminal olefins biosynthesis II (2 reactions)